AACS
Type: protein
Organism: Homo sapiens
Identifier: Q86V21
Protein name: Acetoacetyl-CoA synthetase

Targets:
1. AACS up-regulates the quantity of acetoacetyl-CoA(4-) (small molecule) by chemical modification. PMID 37356666
2. AACS up-regulates the quantity of adenosine 5'-monophosphate(2-) (small molecule) by chemical modification. PMID 37356666
3. AACS up-regulates the quantity of diphosphate(3-) (small molecule) by chemical modification. PMID 37356666
4. AACS down-regulates the quantity of ATP(4-) (small molecule) by chemical modification. PMID 37356666
5. AACS down-regulates the quantity of acetoacetate (small molecule) by chemical modification. PMID 37356666
6. AACS down-regulates the quantity of coenzyme A(4-) (small molecule) by chemical modification. PMID 37356666